Receptor: AT1G07550
Organism: Arabidopsis thaliana

Ligands in cell-cell communication lists:
PAP3 (Purple acid phosphatase 3): listed by PlantPhoneDB; from IntAct